Type: synthetic organic

Targets:
TA1 receptor [TAAR1] (agonist, full agonist; pEC50 6.6; human; PMID 18524885)
TA1 receptor [Taar1] (agonist, full agonist; pEC50 5.3-7.2; mouse; PMID 17218486, 17212650)
TA1 receptor [TAAR1] (agonist, full agonist; pEC50 6.2; human; PMID 22037049)
TA1 receptor [Taar1] (agonist, partial agonist; pEC50 6.5-6.7; rat; PMID 17218486, 11723224)

Ligand: R(-)amphetamine